Reactions of EC class 3.1.16 outside named pathways (BKMS-react)

1. bis(p-nitrophenyl)phosphate + H2O = p-nitrophenol + p-nitrophenylphosphate
   enzyme: spleen exonuclease (EC 3.1.16.1)
   note: natural substrates
   ids: MetaCyc RXN0-1261; SABIO-RK 6769; BRENDA BS165380
2. generic polynucleotide substrate + H2O = generic polynucleotide substrate + nucleoside 3'-monophosphate
   enzyme: spleen exonuclease (EC 3.1.16.1)
   note: natural substrates, generic, polymer, nucleotide
   ids: MetaCyc 3.1.16.1-RXN
3. polynucleotides + H2O = 3'-phosphomononucleotides
   enzyme: spleen exonuclease (EC 3.1.16.1)
   note: natural substrates, nucleotide
   ids: BRENDA BS369726
4. polynucleotides + H2O = phosphomononucleotides
   enzyme: spleen exonuclease (EC 3.1.16.1)
   note: natural substrates, nucleotide
   ids: BRENDA BS380734